Visinin-like protein 1 (gene VSNL1, UniProt P62760, HMDBP08101, locus 2p24.3); also called HLP3, Hippocalcin-like protein 3, VILIP, VLP-1

Organism: Homo sapiens
General function: Involved in calcium ion binding
Specific function: Regulates (in vitro) the inhibition of rhodopsin phosphorylation in a calcium-dependent manner
Domains: efhand (PF00036)

Associated metabolites
Calcium

Gene Ontology
Function: cation binding; ion binding; metal ion binding; binding; calcium ion binding

References
PMID 15489334, PMID 10520747, PMID 8530085, PMID 18703769